Organism: Homo sapiens

Regulation collected from pathway and interaction resources:
1. SRC (Proto-oncogene tyrosine-protein kinase Src) activates [this gene product] [InnateDB, PhosphoSite, REACH, RLIMS-P, SIGNOR, SPIKE, Sparser, iPTMnet; PMID 16858407, 12509442, 24526685, 25022196, 27514533]
2. CD14 (Monocyte differentiation antigen CD14) activates [this gene product] [HPRD, InnateDB, Wang; PMID 16473828, 21078886]
3. MAP3K7 (Mitogen-activated protein kinase kinase kinase 7) acts on [this gene product] [InnateDB, PhosphoPoint; PMID 12609980, 16115877]
4. EGFR (Epidermal growth factor receptor) activates [this gene product] [PhosphoSite, REACH, SIGNOR, Sparser, iPTMnet; PMID 25022196]
5. VCAN (Versican core protein) acts on [this gene product] [Cellinker; PMID 23350913]
6. Signalling regulators without a cited paper, each inhibits [this gene product]: VIP [Wang]
7. IRF1 (Interferon regulatory factor 1) induces transcription of [this gene product] [ExTRI, GEREDB, NTNU.Curated; PMID 12672806, 21220691]
8. NFKB1 (Nuclear factor NF-kappa-B p105 subunit) activates (majority of sources) or inhibits [this gene product] [TRRUST, DoRothEA confidence D; PMID 16423052, 20658750]
9. RELA (Transcription factor p65) activates (majority of sources) or inhibits [this gene product] [TRRUST, DoRothEA confidence D; PMID 16423052, 20658750]
10. TP53 (Cellular tumor antigen p53) induces transcription of [this gene product] [ExTRI, NTNU.Curated, PAZAR, DoRothEA confidence D; PMID 18779317, 21994612]
11. AIRE (Autoimmune regulator) induces transcription of [this gene product] [ExTRI, NTNU.Curated; PMID 21628060]
12. E2F1 (Transcription factor E2F1) represses transcription of [this gene product] [ExTRI, NTNU.Curated, SIGNOR, TRRUST, DoRothEA confidence D; PMID 22310660]
13. IRF3 (Interferon regulatory factor 3) induces transcription of [this gene product] [TRRUST, DoRothEA confidence D; PMID 22208359]
14. IRF8 (Interferon regulatory factor 8) represses transcription of [this gene product] [ExTRI, JASPAR, NTNU.Curated, TRRUST, DoRothEA confidence A; PMID 21220691]
15. STAT1 (Signal transducer and activator of transcription 1-alpha/beta) induces transcription of [this gene product] [ARACNe-GTEx, SIGNOR, TRRUST, DoRothEA confidence A; PMID 16628196]
16. hsa-miR-148a* targets the mRNA of [this gene product] [miRTarBase; PMID 31947624]
17. hsa-miR-758 targets the mRNA of [this gene product] [miRTarBase; PMID 25008898]
18. Phosphorylation at Tyr759 by SRC [PhosphoSite, REACH, RLIMS-P, SIGNOR, Sparser; PMID 24526685, 25022196, 27514533]
19. Phosphorylation at Tyr858 by EGFR [PhosphoSite, REACH, SIGNOR, Sparser; PMID 25022196]
20. Binding partners, no direction known: MYD88 [Cui2007, HPRD, InnateDB, Wang; PMID 12646618]; PIK3R1 [InnateDB, SPIKE; PMID 16858407]; TICAM2 [HPRD, Macrophage; PMID 14519765]; [this gene product] [HINT, HPRD, IntAct, Lit-BM-17; PMID 15107846, 18172197, 23155421, 25217833, 27682821, 36371424]; TOLLIP [Cui2007, InnateDB, Wang; PMID 21903422]; UNC93B1 [HINT, InnateDB; PMID 22164301, 33432245]

Intercellular roles and location: adhesion, cell surface, extracellular, intracellular, matrix adhesion, plasma membrane, plasma membrane transmembrane, receptor, transmembrane, transmembrane predicted

Target: TLR3
Identifier: O15455
Protein name: Toll-like receptor 3